# trtr (Vasopressin V1b receptor, AVPR1B, UniProt P47901)

Organism: Homo sapiens

## Function
Receptor for arginine vasopressin. The activity of this receptor is mediated by G proteins which activate a phosphatidyl- inositol-calcium second messenger system

## Reactions it takes part in
dede => trtr